Schematic signalling pathway of Hp(2-20)-activated FPRL1
The Role of Formyl Peptide Receptors in Permanent and Low-Grade Inflammation: Helicobacter pylori Infection as a Model. Paola Cuomo, et al. Int J Mol Sci. 2021 Apr;22(7):3706. PMC8038163, Figure 2

Schematic signalling pathway of Hp(2-20)-activated FPRL1. FPRL1 participates in the pathogenesis of H. pylori infection by interacting with Hp(2-20). During Hp(2-20) binding, the G protein α subunit exchanges guanosine diphosphate (GDP) with guanosine triphosphate (GTP) and dissociates from β-γ subunits. This activates various signal transduction events, resulting in oxidative stress, cell migration, inflammation, cell proliferation, and angiogenesis. These events, which are chronically induced, may lead to severe gastric diseases, including cancer. Abbreviations: Akt: protein kinase B; ERK: extracellular signal-regulated kinase; GTP: guanosine triphosphate; MEKK: mitogen-activated protein kinase kinase; NF-kB: nuclear factor kB; PI3Kγ: phosphoinositide 3-kinase gamma; PLCβ: phospholipase Cβ; PKC: protein Kinase C; ROS: reactive oxygen species; STAT3: signal transducer and activator of transcription 3; VEGF: vascular endothelial growth factor.
